Class: G protein-coupled receptor

Members:
1. PAF receptor: PTAFR (platelet activating factor receptor)

Target family: Platelet-activating factor receptor